Organism: Homo sapiens

Receptors in cell-cell communication lists:
1. ROR2 (Tyrosine-protein kinase transmembrane receptor ROR2): listed by Cellinker (via LIANA), NicheNet v2

Ligand: ITM2B
Protein name: Integral membrane protein 2B